Curated chemical-gene interactions, Comparative Toxicogenomics Database
Organism: Homo sapiens

The compound results in decreased activity of protein:
- TMPRSS11D, TMPRSS2 (PMID 23072892)

Effects on cell and tissue processes:
- [the compound co-treated with oseltamivir carboxylate] results in decreased viral life cycle, in Bronchi, Epithelial Cells (PMID 23072892)
- the compound results in decreased viral life cycle, in Bronchi, Epithelial Cells (PMID 23072892)

Compound: benzylsulfonylargininyl-proline-(4-amidinobenzyl)amide (MeSH C551941)
